Pathway figure: Surface receptor TNFR1, and its associated apoptosis pathway
Paper: Premature ovarian insufficiency restoration after chemotherapy: current achievements and future prospects on its treatment or management. Hamideh Aboutalebi, et al. J Ovarian Res. 2025;18(NA). PMC12312501, F2
Possible Homo sapiens genes, matched automatically to the figure's text: FAS, FADD, TRADD

Caption: Surface receptor TNFR1, and its associated apoptosis pathway. In this pathway, when the TNF-α ligand binds to the TNF-R1 receptor, the TRADD molecule is activated inside the cell and through DD reaction to the inner second of the TNF-R1 receptor. It is connected and through the DED-DED reaction on procaspase 8 or its active form, it triggers the caspase cascade, which then activates caspases 6 and 7 respectively, and then caspase 3 is activated, which is the final executor of cell death and apoptosis
